MNXR99306: Beta oxidation of long chain fatty acid

Reaction: NADH + acetyl-CoA + FADH2 + C14:2 fatty acyl-coa, derived from C18:3 + NADP(+) = FAD + C16:3 fatty acyl-coa, derived from C18:3 + CoA + NADPH + NAD(+) + H2O
Not balanced or not checked.
Compounds:
- NADH (MNXM10; chebi:57945), C21H27N7O14P2, charge -2, SMILES NC(=O)C1=CN([C@@H]2O[C@H](COP(=O)([O-])OP(=O)([O-])OC[C@H]3O[C@@H](N4C=NC5=C4N=CN=C5N)[C@H](O)[C@@H]3O)[C@@H](O)[C@H]2O)C=CC1
- acetyl-CoA (MNXM1104266; chebi:57288), C23H34N7O17P3S, charge -4, SMILES CC(=O)SCCNC(=O)CCNC(=O)[C@H](O)C(C)(C)COP(=O)([O-])OP(=O)([O-])OC[C@H]1O[C@@H](N2C=NC3=C2N=CN=C3N)[C@H](O)[C@@H]1OP(=O)([O-])[O-]
- FADH2 (MNXM1105762; chebi:58307), C27H33N9O15P2, charge -2, SMILES CC1=CC2=C(C=C1C)N(C[C@H](O)[C@H](O)[C@H](O)COP(=O)([O-])OP(=O)([O-])OC[C@H]1O[C@@H](N3C=NC4=C3N=CN=C4N)[C@H](O)[C@@H]1O)C1=C(N2)C(=O)NC(=O)N1
- C14:2 fatty acyl-coa, derived from C18:3 (MNXM162936; biggM:c142_5Z_8Zcoa)
- NADP(+) (MNXM5; chebi:58349), C21H25N7O17P3, charge -3, SMILES NC(=O)C1=CC=C[N+]([C@@H]2O[C@H](COP(=O)([O-])OP(=O)([O-])OC[C@H]3O[C@@H](N4C=NC5=C4N=CN=C5N)[C@H](OP(=O)([O-])[O-])[C@@H]3O)[C@@H](O)[C@H]2O)=C1
- FAD (MNXM1364149; chebi:57692), C27H33N9O15P2, charge 0, SMILES CC1=CC2=C(C=C1C)N(C[C@H](O)[C@H](O)[C@H](O)COP(=O)(O)OP(=O)(O)OC[C@H]1O[C@@H](N3C=NC4=C3N=CN=C4N)[C@H](O)[C@@H]1O)C1=NC(=O)NC(=O)C1=N2
- C16:3 fatty acyl-coa, derived from C18:3 (MNXM162666; biggM:c163_4Z_7Z_10Zcoa)
- CoA (MNXM727276; chebi:57287), C21H32N7O16P3S, charge -4, SMILES CC(C)(COP(=O)([O-])OP(=O)([O-])OC[C@H]1O[C@@H](N2C=NC3=C2N=CN=C3N)[C@H](O)[C@@H]1OP(=O)([O-])[O-])[C@@H](O)C(=O)NCCC(=O)NCCS
- NADPH (MNXM738702; chebi:57783), C21H26N7O17P3, charge -4, SMILES NC(=O)C1=CN([C@@H]2O[C@H](COP(=O)([O-])OP(=O)([O-])OC[C@H]3O[C@@H](N4C=NC5=C4N=CN=C5N)[C@H](OP(=O)([O-])[O-])[C@@H]3O)[C@@H](O)[C@H]2O)C=CC1
- NAD(+) (MNXM8; chebi:57540), C21H26N7O14P2, charge -1, SMILES NC(=O)C1=CC=C[N+]([C@@H]2O[C@H](COP(=O)([O-])OP(=O)([O-])OC[C@H]3O[C@@H](N4C=NC5=C4N=CN=C5N)[C@H](O)[C@@H]3O)[C@@H](O)[C@H]2O)=C1
- H2O (WATER; mnx:WATER), H2O, charge 0, SMILES [H]O[H]

The same reaction in each source database:
- BiGG FAOXC163_4Z_7Z_10Zm (Beta oxidation of long chain fatty acid): Acetyl-CoA + Flavin adenine dinucleotide reduced + Nicotinamide adenine dinucleotide - reduced + Nicotinamide adenine dinucleotide phosphate + C14:2 fatty acyl-coa, derived from C18:3 = Coenzyme A + Flavin adenine dinucleotide oxidized + H2O H2O + Nicotinamide adenine dinucleotide + Nicotinamide adenine dinucleotide phosphate - reduced + C16:3 fatty acyl-coa, derived from C18:3
